L-lysine biosynthesis via DAP pathway in Oceanobacillus iheyensis (strain DSM 14371 / CIP 107618 / JCM 11309 / KCTC 3954 / HTE831)

Class: Amino-acid biosynthesis

Sub-pathway: (S)-tetrahydrodipicolinate from L-aspartate
Step 3 of 4: 4-hydroxy-tetrahydrodipicolinate synthase, gene dapA (OB1708), UniProt Q8EQJ1, EC 4.3.3.7
  L-aspartate 4-semialdehyde + pyruvate = (2S,4S)-4-hydroxy-2,3,4,5-tetrahydrodipicolinate + H2O + H(+) [RHEA:34171]
  Location: Cytoplasm
  Evidence for the pathway: by sequence model
Step 4 of 4: 4-hydroxy-tetrahydrodipicolinate reductase, gene dapB (OB1768), UniProt Q8EQD3, EC 1.17.1.8
  (S)-2,3,4,5-tetrahydrodipicolinate + NAD(+) + H2O = (2S,4S)-4-hydroxy-2,3,4,5-tetrahydrodipicolinate + NADH + H(+) [RHEA:35323]
  (S)-2,3,4,5-tetrahydrodipicolinate + NADP(+) + H2O = (2S,4S)-4-hydroxy-2,3,4,5-tetrahydrodipicolinate + NADPH + H(+) [RHEA:35331]
  Location: Cytoplasm
  Function: Catalyzes the conversion of 4-hydroxy-tetrahydrodipicolinate (HTPA) to tetrahydrodipicolinate.
  Evidence for the pathway: by sequence model

Sub-pathway: LL-2,6-diaminopimelate from (S)-tetrahydrodipicolinate (acetylase route)
Step 1 of 3: 2,3,4,5-tetrahydropyridine-2,6-dicarboxylate N-acetyltransferase, gene dapH (OB1402), UniProt Q8ERA4, EC 2.3.1.89
  (S)-2,3,4,5-tetrahydrodipicolinate + acetyl-CoA + H2O = L-2-acetamido-6-oxoheptanedioate + CoA [RHEA:13085]
  Function: Catalyzes the transfer of an acetyl group from acetyl-CoA to tetrahydrodipicolinate.
  Evidence for the pathway: by sequence model
Step 3 of 3: N-acetyldiaminopimelate deacetylase, gene OB1403, UniProt Q8ERA3, EC 3.5.1.47
  N-acetyl-(2S,6S)-2,6-diaminopimelate + H2O = (2S,6S)-2,6-diaminopimelate + acetate [RHEA:20405]
  Evidence for the pathway: by sequence model

Sub-pathway: DL-2,6-diaminopimelate from LL-2,6-diaminopimelate
Step 1 of 1: Diaminopimelate epimerase, gene dapF (OB2354), UniProt Q8ENX2, EC 5.1.1.7
  (2S,6S)-2,6-diaminopimelate = meso-2,6-diaminopimelate [RHEA:15393]
  Location: Cytoplasm
  Evidence for the pathway: by sequence model
